OSU 6162
Callitrichinae sp., Comparative Toxicogenomics Database, MeSH C109513

Interactions in context:
- OSU 6162 inhibits the reaction [Levodopa results in increased expression of PENK mRNA] (PMID 11312565)
